EXOC5
Organism: Homo sapiens
Identifier: O00471
Protein name: Exocyst complex component 5

Regulation collected from pathway and interaction resources:
- EXOC4 (Exocyst complex component 4) activates EXOC5 [BioGRID, SPIKE, Wang; PMID 23037926, 16713569]
- PRKCG (Protein kinase C gamma type) acts on EXOC5 [HPRD, PhosphoPoint, SPIKE; PMID 16713569]
- HIF1A (Hypoxia-inducible factor 1-alpha) regulates transcription of EXOC5 [HTRIdb; PMID 19828020]
- Binding partners, no direction known: ARF6 [HPRD, Lit-BM-17, SPIKE; PMID 14662749, 16713569]; EXOC6 [HINT, HuRI, IntAct, SPIKE, Wang; PMID 33961781, 32296183, 16713569]; EXOC6B [HINT, HuRI, IntAct; PMID 33961781, 32296183]; EXOC8 [SPIKE, Wang; PMID 16713569]; KXD1 [HINT, IntAct; PMID 33961781, 25416956]; MAGEA6 [HuRI, IntAct; PMID 25416956, 32296183]; OAS1 [HINT, HuRI, IntAct; PMID 25910212, 32296183]; PTK6 [HuRI, IntAct; PMID 25416956, 32296183]; RAB14 [HuRI, IntAct; PMID 25416956, 32296183]; RAB4A [HuRI, IntAct; PMID 25416956, 32296183]; RAB4B [HuRI, IntAct; PMID 25416956, 32296183]; RALA [HPRD, SPIKE; PMID 11406615, 16713569]

Intercellular roles and location: intracellular